Organism: Pyrococcus furiosus (strain ATCC 43587 / DSM 3638 / JCM 8422 / Vc1)

Sub-pathway: L-lysine from L-alpha-aminoadipate (Thermus route)
Step 2 of 5: Putative [LysW]-aminoadipate/[LysW]-glutamate kinase, gene lysZ (PF1684), UniProt Q8U0B5, EC 2.7.2.17, 2.7.2.19
  [amino-group carrier protein]-C-terminal-N-(1,4-dicarboxybutan-1-yl)-L-glutamine + ATP = [amino-group carrier protein]-C-terminal-N-(1-carboxy-5-phosphooxy-5-oxopentan-1-yl)-L-glutamine + ADP [RHEA:41944]
  [amino-group carrier protein]-C-terminal-gamma-(L-glutamyl)-L-glutamate + ATP = [amino-group carrier protein]-C-terminal-gamma-(5-phospho-L-glutamyl)-L-glutamate + ADP [RHEA:52632]
  Location: Cytoplasm
  Evidence for the pathway: by sequence model
Step 3 of 5: Putative [LysW]-L-2-aminoadipate/[LysW]-L-glutamate phosphate reductase, gene lysY (PF1683), UniProt Q8U0B6, EC 1.2.1.103, 1.2.1.106
  [amino-group carrier protein]-C-terminal-N-(1-carboxy-5-oxopentan-1-yl)-L-glutamine + phosphate + NADP(+) = [amino-group carrier protein]-C-terminal-N-(1-carboxy-5-phosphooxy-5-oxopentan-1-yl)-L-glutamine + NADPH + H(+) [RHEA:41948]
  [amino-group carrier protein]-C-terminal-gamma-(L-glutamyl-5-semialdehyde)-L-glutamate + phosphate + NADP(+) = [amino-group carrier protein]-C-terminal-gamma-(5-phospho-L-glutamyl)-L-glutamate + NADPH + H(+) [RHEA:52668]
  Location: Cytoplasm
  Evidence for the pathway: by sequence model
Step 4 of 5: Putative [LysW]-aminoadipate semialdehyde/glutamate semialdehyde transaminase, gene lysJ (PF1685), UniProt Q8U0B4, EC 2.6.1.118, 2.6.1.124
  [amino-group carrier protein]-C-terminal-gamma-(L-lysyl)-L-glutamate + 2-oxoglutarate = [amino-group carrier protein]-C-terminal-N-(1-carboxy-5-oxopentan-1-yl)-L-glutamine + L-glutamate [RHEA:41952]
  [amino-group carrier protein]-C-terminal-gamma-(L-ornithyl)-L-glutamate + 2-oxoglutarate = [amino-group carrier protein]-C-terminal-gamma-(L-glutamyl-5-semialdehyde)-L-glutamate + L-glutamate [RHEA:52672]
  Cofactors: pyridoxal 5'-phosphate
  Location: Cytoplasm
  Function: Involved in both the arginine and lysine biosynthetic pathways.
  Evidence for the pathway: by sequence model
Step 5 of 5: Putative [LysW]-lysine/[LysW]-ornithine hydrolase, gene lysK (PF1686), UniProt Q8U0B3, EC 3.5.1.130, 3.5.1.132
  [amino-group carrier protein]-C-terminal-gamma-(L-lysyl)-L-glutamate + H2O = [amino-group carrier protein]-C-terminal-L-glutamate + L-lysine [RHEA:48684]
  [amino-group carrier protein]-C-terminal-gamma-(L-ornithyl)-L-glutamate + H2O = [amino-group carrier protein]-C-terminal-L-glutamate + L-ornithine [RHEA:52676]
  Cofactors: Zn(2+), Co(2+)
  Location: Cytoplasm
  Function: Catalyzes the release of L-lysine from [LysW]-gamma-L-lysine and the release of L-ornithine from [LysW]-L-ornithine.
  Evidence for the pathway: by sequence model

Pathway: L-lysine biosynthesis via AAA pathway (amino-acid biosynthesis) in Pyrococcus furiosus (strain ATCC 43587 / DSM 3638 / JCM 8422 / Vc1).
